amino acid metabolism in Lactococcus lactis
Subsystem of OptFlux repository model iNF518, a genome-scale metabolic model of Lactococcus lactis. It holds 1 reaction and 1 gene.

- ATP + tRNA Val + L_Valine => AMP + H + Diphosphate + L Valyl tRNA Val in the cytoplasm. Valyl tRNA synthetase (EC 6.1.1.9), encoded by llmg_2455.